indole glucosinolate activation (herbivore attack)

Organisms with evidence: Arabidopsis thaliana, Alcaligenes faecalis
Source: MetaCyc

Identifier: PWYQT-4476
Synonyms: indole glucosinolate breakdown (herbivore attack); glucosinolate degradation
Pathway class: Glucosinolate Activation
Expected taxonomic range: Brassicales

Reactions in order:
1. glucobrassicin + H2O => indol-3-yl-acetothiohydroxamate-O-sulfonate + D-glucopyranose + H+ (EC 3.2.1.147; RXN-1444)
   enzyme: indol-3-ylmethylglucosinolate glucohydrolase [Arabidopsis thaliana], encoded by PEN2 (At2g44490); located in peroxisome
2. indol-3-yl-acetothiohydroxamate-O-sulfonate => indolylmethylisothiocyanate + sulfate (RXNQT-4350; spontaneous)
3. indolylmethylisothiocyanate => indole-3-carbinonium ion + isothiocyanate (RXN-18230)
   no enzyme is linked to this step in the database
4. indole-3-carbinonium ion + H2O => indole-3-carbinol + H+ (RXNQT-4352; spontaneous)
5. indole-3-carbinol + an oxidized unknown electron carrier => indole-3-carboxaldehyde + a reduced unknown electron carrier (EC 1.1.-.-; RXNQT-4355; spontaneous)
6. indole-3-carboxaldehyde => indole-3-carboxylate (RXN-12205)
   no enzyme is linked to this step in the database
7. 2 indole-3-carbinol => 3,3'-di(indol-3-yl)methane + formaldehyde + H2O (RXNQT-4353; spontaneous)
   follows step 4
8. indole-3-carbinol + glutathione => indol-3-ylmethyl-glutathione + H2O (RXNQT-4356; spontaneous)
   follows step 4
9. indole-3-carbinol + L-cysteine => indol-3-ylmethyl-L-cysteine + H2O (RXNQT-4357; spontaneous)
   follows step 4
10. indole-3-carbinonium ion + L-ascorbate => ascorbigen (RXNQT-4358; spontaneous)
   follows step 3
11. indol-3-yl-acetothiohydroxamate-O-sulfonate => (indole-3-yl)acetonitrile + sulfate + S0 (EC 4.8.1.e; RXNQT-4351)
   enzyme: indole-3-acetonitrile-specifier protein, gene not recorded (protein nitrile-specifier protein NSP3)
   enzyme: indole-3-acetonitrile-specifier protein [Arabidopsis thaliana], encoded by NSP1, NSP3, NSP4, NSP5
   follows step 1
12. (indole-3-yl)acetonitrile + 2 H2O => (indol-3-yl)acetate + ammonium (EC 3.5.5.1; RXN-1404)
   enzyme: indole-3-acetonitrile nitrilase [Arabidopsis thaliana], encoded by NIT2 (At3g44300), NIT1 (At3g44310), NIT3 (At3g44320)
   enzyme: (indole-3-yl)acetonitrilase [Alcaligenes faecalis], encoded by AFAAANL (P20960); inhibited by p-chloromercuribenzoate, Hg2+, Ag+, Cu2+
13. (indol-3-yl)acetate => indole-3-carboxylate (RXN-12206)
   no enzyme is linked to this step in the database

Genes (9): PEN2, NSP1, NSP3, NSP4, NSP5, NIT2, AFAAANL, NIT1, NIT3
